Fatty acid biosynthesis in Bradyrhizobium sp. (strain BTAi1 / ATCC BAA-1182)

Class: Lipid metabolism

Member: Acyl carrier protein, gene acpP (BBta_3819), UniProt A5EIA1
  Location: Cytoplasm
  Function: Carrier of the growing fatty acid chain in fatty acid biosynthesis.
  Evidence for the pathway: by sequence model
Member: 3-hydroxydecanoyl-[acyl-carrier-protein] dehydratase, gene fabA (BBta_0069), UniProt A5E877, EC 4.2.1.59, 5.3.3.14
  a (3R)-hydroxyacyl-[ACP] = a (2E)-enoyl-[ACP] + H2O [RHEA:13097]
  (3R)-hydroxydecanoyl-[ACP] = (2E)-decenoyl-[ACP] + H2O [RHEA:41860]
  (2E)-decenoyl-[ACP] = (3Z)-decenoyl-[ACP] [RHEA:23568]
  Location: Cytoplasm
  Evidence for the pathway: by sequence model
Member: Beta-ketoacyl-[acyl-carrier-protein] synthase III, gene fabH (BBta_4631), UniProt A5EKG5, EC 2.3.1.180
  malonyl-[ACP] + acetyl-CoA + H(+) = 3-oxobutanoyl-[ACP] + CO2 + CoA [RHEA:12080]
  Location: Cytoplasm
  Evidence for the pathway: by sequence model
